Type: protein
Organism: Homo sapiens

Targets:
- [this protein] up-regulates Axonal_growth_cone_formation (phenotype) (indirect). PMID 18508258
- [this protein] up-regulates Neurite_outgrowth (phenotype) (indirect). PMID 18508258

Regulator: ENAH
Identifier: Q8N8S7
Protein name: Protein enabled homolog